Possible Homo sapiens genes, matched automatically to the figure's text: WNT9A, WNT11, WNT10A, WNT2B, AKT2, WNT8B, WNT4, WNT1, WNT9B, AKT1, WNT16, WNT5B, WNT8A, WNT5A, WNT10B, WNT7B, AKT3, TGFB1, WNT6, WNT3A, JUN, MAPK9, WNT7A, MAPK10, WNT3, WNT2, MAPK8

Caption: Butyrate hyperinduces WNT/beta-catenin activity in CC cells with mutations in the pathway by increasing the formation of beta-catenin/TCF4 (BCT) complexes , . High levels of BCT complexes induce directly pro-apoptotic genes such as BAX and BOK . However, due to signaling heterogeneity, only a fraction of all cells hyperactivates the pathway and undergo apoptosis within 24 hours of exposure to butyrate . Similar to cells undergoing compensatory proliferation , , apoptotic CC cell populations increase the expression of TGFbeta, WNT5A, and WNT11 , , and these molecules activate pro-survival pathways, such as JNK and AKT signaling , (Figs. 1,2). JNKs activate cJUN and JAK/STAT signaling , . Inhibition of JNK augments apoptosis induced by butyrate/propolis treatment (Fig. 2C), as does the inhibition of its downstream target, the JAK/STAT pathway (Fig. 4). The role of pcJUN in the apoptotic response of CC cells to butyrate/propolis exposure is complex: at relatively lower levels, cJUN may contribute to proliferation; whereas, when hyperinduced together with beta-catenin/TCF complexes it may induce apoptosis. Asterisks mark the pathways inhibited by propolis.
Paper: Propolis Augments Apoptosis Induced by Butyrate via Targeting Cell Survival Pathways. Eric Drago, et al. PLoS One. 2013;8(9):e73151. PMC3762847, Figure 5
Pathway figure: Propolis Augments Apoptosis Induced by Butyrate via Targeting Cell Survival Pathways
